Caption: Serum biomarker identification for lung cancer using pathway analysis plot(a), alanine, aspartate and glutamate metabolism pathway(b), taurine and hypotaurine metabolism pathway (c), and correlation network plot (d).
Paper: Serum and Plasma Metabolomic Biomarkers for Lung Cancer. Nishith Kumar, et al. Bioinformation. 2017;13(6):202-208. PMC5512859, F4
Pathway figure: Serum biomarker identification for lung cancer using pathway analysis plot(a), alanine, aspartate and glutamate metabolism pathway(b), taurine and hypotaurine metabolism pathway (c), and correlation network plot (d)
